Crospovidone (JP18/NF)
KEGG drug D03609
Also called: Kollidon (TN)

Properties:
- Formula: (C6H9NO)n

Efficacy:
- Pharmaceutic aid (adsorbent, excipient)

Classification:
- Anatomical Therapeutic Chemical (ATC) classification > A ALIMENTARY TRACT AND METABOLISM > A07 ANTIDIARRHEALS, INTESTINAL ANTIINFLAMMATORY/ANTIINFECTIVE AGENTS > A07B INTESTINAL ADSORBENTS > A07BC Other intestinal adsorbents > A07BC03 Crospovidone
- Drugs listed in the Japanese Pharmacopoeia > Chemicals

Comment:
- ATC code: A07BC03

Cross-references:
- CAS: 25249-54-1
- PubChem: 17397717
